EC 2.4.1.34: 1,3-beta-glucan synthase (BRENDA) (part 1 of 4)
Synonyms: (1,3)-beta-D-glucan (curdlan) synthase, (1,3)-beta-D-glucan synthase, (1,3)-beta-glucan (callose) synthase, (1,3)beta-D-glucan synthase, 1,3-beta-D-glucan 3-beta-D-glucosyltransferase, 1,3-beta-D-glucan synthase, 1,3-beta-D-glucan synthetase, 1,3-beta-D-glucan-UDP glucosyltransferase, 1,3-beta-glucan synthase, 1,3-beta-glucan synthase (GS), 1,3-beta-glucan-uridine diphosphoglucosyltransferase, Arabidopsis beta-1,3-glucan synthase, beta(1,3)-D-glucan synthase, beta(1,3)glucan synthase, beta-1,3-glucan synthase, beta-1,3-glucan synthetase, beta-glucan synthase, Bgs1p, bgs2p, Bgs3p, Bgs4p, callose synthase, callose synthase; uridine-diphosphate glucose:1,3-beta-D-glucosyltransferase, callose synthetase, CalS, CrdS, curdlan synthase, Fks, FKS-1, Fks1p, GLS1, glucan synthase (GS), glucan synthase-like, glucan synthase-like 1, GS-II, GSL, GSL1, GSL8, MaFKS, More, paramylon synthetase, PbFKS1, PMR, UDP-glucose-1,3-beta-glucan glucosyltransferase, UDP-glucose-beta-glucan glucosyltransferase, UDP-glucose:(1,3)beta-glucan synthase, UDPglucose-1,3-beta-D-glucan glucosyltransferase, uridine diphosphoglucose-1,3-beta-glucan glucosyltransferase
KEGG pathways: Starch and sucrose metabolism
MetaCyc pathways: 1,3-beta-D-glucan biosynthesis

Protein:
- Euglena gracilis, Gossypium hirsutum, Achlya ambisexualis, Exophiala dermatitidis, Neurospora crassa, Papiliotrema laurentii, Saccharomyces cerevisiae, Schizophyllum commune, Wickerhamomyces anomalus, Daucus carota, Saprolegnia monoica, Arachis hypogaea, Candida albicans, Glycine max, Oryza sativa, Apium graveolens, Arabidopsis thaliana, Aspergillus nidulans, Aspergillus fumigatus, Phytophthora sojae, Pisum sativum, Schizosaccharomyces pombe, Staphylococcus aureus, Cryptococcus neoformans, Rubus plicatus, Candida parapsilosis, Candida tropicalis, [Candida] glabrata, Coccidioides posadasii, Fusarium solani, Triticum aestivum, Nicotiana alata, Nicotiana tabacum, Cordyceps militaris, Metarhizium acridum, Paracoccidioides brasiliensis, Agrobacterium sp., Alternaria infectoria, Candida albicans ATCC 18804, Aspergillus fumigatus AfS35, Aspergillus nidulans RG101 [Marechal 1964, Delmer 1977, Cabib 1987, Li 1993, Lawson 1989, Bulone 1990, Kamat 1992, Shematek 1980, Orlean 1982, Quigley 1987, Nodet 1990, Girard 1991, Kauss 1986, Girard 1992, Kuribayashi 1992, Slay 1992, Lopez-Romero 1978, Ko 1994, Inoue 1995, Abe 2001, Castelli 2002, Him 2001, Verma 2001, Kelly 1996, Beauvais 1993]
- further papers [Beaulieu 1994, Wood 1998, Frost 1994, Awald 1994, Enderlin 1994, De Lourdes 1995, Antelo 1998, Dhugga 1994, Billon-Grand 1997, Liu 1999, Mulichak 2001, Maligie 2005, Fairweather 2004, Dong 2005, Selvakumar 2006, Kondoh 2005, Nishikawa 2005, Kellner 2005, Ha 2006, Ishihara 2007, Enns 2005, Voigt 2006, Huang 2005, de Medina-Redondo 2008, Brownfield 2008]
- further papers [Aidemark 2009, Heasley 2012, Ujita 2011, Yang 2011, Tomazett 2010, Hrmova 2010, Martins 2011, Anjos 2012, Lee 2015, Loiko 2017, Satish 2019]
- Christm. Swing., mexican lime; Citrus aurantiifolia [Beltran 1978]
- Col-0; Arabidopsis thaliana, Arabidopsis thaliana Col-0 [Aidemark 2009]
- Fifteen clinical strains, e.g. wild-type strains 90030, 218, and 3168; [Candida] glabrata [Garcia-Effron 2009]
- L. cv. Hayayuki; Oryza sativa [Yamaguchi 2006]
- cauliflower; Brassica oleracea [Fredrikson 1991]
- cv. Clipper, eight different putative callose synthase genes; Hordeum vulgare [Saheed 2009]
- enzyme isoforms GSL5, GSL6, GSL11; Arabidopsis thaliana [Jacobs 2003]
- four essential putative (1,3)beta-D-glucan synthase catalytic subunits, Bgs1p to Bgs4p; Schizosaccharomyces pombe [Cortes 2007]
- french bean; Phaseolus vulgaris [McCormack 1997]
- gene fks1 encoding the catalytic subunit of the enzyme; Saccharomyces cerevisiae [Okada 2010]
- gene gsl8; Arabidopsis thaliana [Chen 2009]
- multiple CalS genes; Arabidopsis thaliana [Dong 2008]
- natural mutant pmr4, resistant to powdery mildew, Erysiphe cichoracearum; Arabidopsis thaliana [Nishimura 2003]
- spinach; Spinacia oleracea [Fredrikson 1992]
- strain ATCC31749, expression in Agrobacterium or Escherichia coli; Agrobacterium sp., Agrobacterium sp. ATCC 31749 [Karnezis 2003]
- subsp. patens, 12 putative callose synthase genes, PpCalS1-PpCalS10; Physcomitrium patens [Schuette 2009]
- subunit Fks1p; Neurospora crassa [Schimoler-O'Rourke 2003]
- sugar beet; Beta vulgaris [Fredrikson 1989, Morrow 1986]
- A0A076VIT3; Sparassis crispa, Sparassis crispa IUM4010 [Yang 2014]
- bgs4 (O74475) (catalytic subunit Bgs4p); Schizosaccharomyces pombe [Cortes 2005]
- do (Q7S0A7); Neurospora crassa [Sanchez-Leon 2015]
- GLRG_05646 (E3QI14); Colletotrichum graminicola [Oliveira-Garcia 2013]
- GSC2 (P40989) (isoform FKS2); Saccharomyces cerevisiae, Saccharomyces cerevisiae ATCC 204508 [Chhetri 2020]
- GSL2 (C6GFB2), GSL3 (C6GFB3), GSL4 (C6GFB4), GSL5 (C6GFB5), GSL6 (C6GFB6), GSL7 (C6GFB7) (GSL2 (C6GFB2): glucan synthase-like 2 fragment; genes HvGSL2-HvGSL7; GSL3 (C6GFB3): glucan synthase-like 3 fragment; genes HvGSL2-HvGSL7; GSL4 (C6GFB4): glucan synthase-like 4 fragment; genes HvGSL2-HvGSL7; GSL5 (C6GFB5): glucan synthase-like 5 fragment; genes HvGSL2-HvGSL7; GSL6 (C6GFB6): glucan synthase-like 6 fragment; genes HvGSL2-HvGSL7; GSL7 (C6GFB7): glucan synthase-like 7 fragment; genes HvGSL2-HvGSL7); Hordeum vulgare [Schober 2009]
- P87204; Aspergillus fumigatus [Moreno-Velasquez 2017]

Reaction and mechanism:
- UDP-alpha-D-glucose + [(1->3)-beta-D-glucosyl]n = UDP + [(1->3)-beta-D-glucosyl]n+1 (model of donor-binding region); Agrobacterium sp. [Karnezis 2003]

Natural substrates and products:
- bgs2p synthesizes linear beta-1,3-glucans, which remain unorganized and alkali-soluble untilcovalent linkages are set up between beta-1,3-glucans and other cell wall components involving beta-1,3-glucanosyltransferase activity, overview, bgs2p localizes to the spore periphery and is essential for maturation of the ascospore wall; Schizosaccharomyces pombe [de Medina-Redondo 2008]
- cell wall biosynthetic enzyme; Fusarium solani, Aspergillus fumigatus [Ha 2006]
- involved in a late process of secondary or general septum synthesis, necessary to preserve cell integrity when cell wall synthesis or repair is needed; Schizosaccharomyces pombe [Cortes 2005]
- linear (1,3)beta-D-glucan is the polysaccharide that specifically interacts with the fluorochrome Calcofluor white in fission yeast, the (1,3)beta-D-glucan synthase subunit Bgs1p is responsible for the fission yeast primary septum formation, Bgs1p is essential for vegetative cells and needed for correct septation and cell separation; Schizosaccharomyces pombe [Cortes 2007]
- main biosynthetic enzyme responsible for the callose response to biotic, abiotic, and chemical stresses, but not for callose deposition that is part of normal cell development. Enzyme negatively regulates salicylic acid defense signaling pathway; Arabidopsis thaliana [Nishimura 2003]
- the recombinant cytoplasmic domain binds specifically to UDP-agarose and lichenan (beta-glucan), but not to ADP-agarose, GDP-agarose, or other carbohydrates; Cordyceps militaris [Ujita 2011]
- UDP-glucose + [(1,3)-beta-D-glucosyl]n -> UDP + [(1,3)-beta-D-glucosyl]n+1; [Candida] glabrata, Nicotiana tabacum, Arabidopsis thaliana, Arabidopsis thaliana Col-0, Saccharomyces cerevisiae [Garcia-Effron 2009, Aidemark 2009, Okada 2010]
- UDP-glucose + [(1->3)-beta-D-glucosyl]n -> UDP + [(1->3)-beta-D-glucosyl]n+1; Neurospora crassa, Candida albicans, Candida albicans ATCC 18804, Sparassis crispa, Sparassis crispa IUM4010, Colletotrichum graminicola [Sanchez-Leon 2015, Lee 2015, Yang 2014, Oliveira-Garcia 2013]
- UDPglucose + (1,3-beta-D-glucosyl)n -> UDP + (1,3-beta-D-glucosyl)n+1; Euglena gracilis, Brassica oleracea, Beta vulgaris, Gossypium hirsutum, Saccharomyces cerevisiae, Neurospora crassa, Papiliotrema laurentii, Wickerhamomyces anomalus, Schizophyllum commune, Exophiala dermatitidis, Achlya ambisexualis, Gossypium hirsutum TM-1, Daucus carota, Saprolegnia monoica, Candida albicans, Glycine max, Spinacia oleracea, Citrus aurantiifolia, Oryza sativa, Apium graveolens [Marechal 1964, Fredrikson 1991, Fredrikson 1989, Delmer 1977, Cabib 1987, Li 1993, Morrow 1986, Lawson 1989, Bulone 1990, Orlean 1982, Quigley 1987, Nodet 1990, Girard 1991, Kauss 1986, Fredrikson 1992, Beltran 1978, Girard 1992, Kuribayashi 1992, Slay 1992, Lopez-Romero 1978]
- UDPglucose + (1,3-beta-D-glucosyl)n -> UDP + (1,3-beta-D-glucosyl)n+1 (production of cell wall polysaccharide found in yeast cells; product: chain length 60-80); Saccharomyces cerevisiae [Shematek 1980]
- UDPglucose + (1,3-beta-D-glucosyl)n -> UDP + (1,3-beta-D-glucosyl)n+1 (synthesis of callose in higher plants, enzyme is latent in intact and undamaged cells, it is activated only under perturbed conditions, possible involvement in wound-healing process and in defense against pathogens, enzyme seems to play a vital role in a number of specialized developmental processes in plants, namely pollen maturation and sieve pore formation and gravitropism); Arachis hypogaea [Kamat 1992]

Substrates and products:
- 1,3-beta-D-glucan synthase catalyses the synthesis of 1,3-beta-D-glucan, the most abundant component of the fungal cell wall.; Candida albicans [Kondoh 2005]
- simple and sensitive method for characterization of enzyme products by analysis of newly synthesized polysaccharides by 13C-nuclear magnetic resonance; Rubus plicatus [Fairweather 2004]
- the purified yeast glucan synthase produces glucan with a length of 6550 plus/minus 760 mer. Pre-steady state kinetics analysis reveal a highly efficient but rate-determining chain elongation rate of 51.5 per s; Saccharomyces cerevisiae, Saccharomyces cerevisiae ATCC 204508 [Chhetri 2020]
- UDP-glucose + (1,3-beta-D-glucosyl)n -> UDP + (1,3-beta-D-glucosyl)n+1; Saccharomyces cerevisiae, Neurospora crassa, Cryptococcus neoformans, Aspergillus fumigatus [Maligie 2005]
- UDP-glucose + [(1-3)-beta-D-glucosyl]n -> UDP + [(1-3)-beta-D-glucosyl]n+1; Saccharomyces cerevisiae, Saccharomyces cerevisiae ATCC 204508 [Chhetri 2020]
- UDPglucose + (1,3-beta-D-glucosyl)n -> UDP + (1,3-beta-D-glucosyl)n+1; Saccharomyces cerevisiae, Arabidopsis thaliana, Aspergillus nidulans, Aspergillus fumigatus, Candida albicans, Neurospora crassa, Phaseolus vulgaris, Phytophthora sojae, Pisum sativum, Saprolegnia monoica, Schizosaccharomyces pombe, Staphylococcus aureus [Ko 1994, Inoue 1995, Abe 2001, Castelli 2002, Him 2001, Verma 2001, Kelly 1996, Beauvais 1993, Beaulieu 1994, Wood 1998, Frost 1994, Awald 1994, Enderlin 1994, De Lourdes 1995, McCormack 1997, Antelo 1998, Dhugga 1994, Billon-Grand 1997, Liu 1999, Mulichak 2001]
- UDPglucose + (1,3-beta-D-glucosyl)n -> UDP + (1,3-beta-D-glucosyl)n+1 (product: chain length 60-80); Saccharomyces cerevisiae [Shematek 1980]
- UDPglucose + (1,3-beta-D-glucosyl)n -> UDP + (1,3-beta-D-glucosyl)n+1 (specific for UDPglucose as glucosyl donor); Arachis hypogaea [Kamat 1992]

References:
[Marechal 1964] Marechal, L.R.; Goldemberg, S.H. Uridine diphosphate glucose-beta-1,3-glucan-beta-3-glucosyltransferase from Euglena gracilis (1964), J. Biol. Chem., 239, 3163-3167.
[Fredrikson 1991] Fredrikson, K.; Kjellbom, P.; Larsson, C. Isolation and polypeptide composition of 1,3-beta-glucan synthase from plasma membranes of Brassica oleracea (1991), Physiol. Plant., 81, 289-294.
[Fredrikson 1989] Fredrikson, K.; Larsson, C. Activation of 1,3-beta-glucan synthase by calcium, spermine and cellobiose. Localizaton of activator sites using inside-out plasma membrane vesicles (1989), Physiol. Plant., 77, 196-201.
[Delmer 1977] Delmer, D.P.; Heiniger, U.; Kulow, C. UDP-glucose-beta-glucan glucosyltransferase in developing cotton fibres. I: Kinetic and physiological properties (1977), Plant Physiol., 59, 713-718.
[Cabib 1987] Cabib, E.; Kang, M.S. Fungal 1,3-beta-glucan synthase (1987), Methods Enzymol., 138, 637-642.
[Li 1993] Li, L.; Brown, R.M. beta-Glucan synthesis in cotton fibre. II. Regulation and kinetic properties of beta-glucan synthases (1993), Plant Physiol., 101, 1143-1148.
[Morrow 1986] Morrow, D.L.; Lucas, W.J. (1->3)-beta-D-Glucan synthase from sugar beet (1986), Plant Physiol., 81, 171-176.
[Lawson 1989] Lawson, S.G.; Mason, T.L.; Sabin, R.D.; Sloan, M.E.; Drake, R.R.; Haley, B.E.; Wasserman, B.P. UDP-glucose: (1,3)-beta-glucan synthase from Daucus carota L. Characterization, photoaffinity labeling and solubilization (1989), Plant Physiol., 90, 101-108.
[Bulone 1990] Bulone, V.; Girard, V.; Fevre, M. Separation and partial purification of 1,3-beta-glucan and 1,4-beta-glucan synthases from saprolegnia (1990), Plant Physiol., 94, 1748-1755.
[Kamat 1992] Kamat, U.; Garg, R.; Sharma, C.B. Purification to homogeneity and characterization of a 1,3-beta-glucan (callose) synthase from germinating Arachis hypogaea cotyledons (1992), Arch. Biochem. Biophys., 298, 731-739.
[Shematek 1980] Shematek, E.M.; Braatz, J.A.; Cabib, E. Biosynthesis of the yeast cell wall. I. Preparation and properties of beta-(1->3)glucan synthetase (1980), J. Biol. Chem., 255, 888-894.
[Orlean 1982] Orlean, P.A.B. (1,3)-beta-D-Glucan synthase from budding and filamentous cultures of the dimorphic fungus Candida albicans (1982), Eur. J. Biochem., 127, 397-403.
[Quigley 1987] Quigley, D.R.; Selitrennikoff, C.P. beta-Linked disaccharides stimulate, but do not act as primer for, beta(1-3)glucan synthase activity of Neurospora crassa (1987), Curr. Microbiol., 15, 181-184.
[Nodet 1990] Nodet, P.; Girard, V.; Fevre, M. Congo red inhibits in vitro beta-glucan synthases of Saprolegnia (1990), FEMS Microbiol. Lett., 69, 225-228.
[Girard 1991] Girard, V.; Fevre, M. Solubilization of a membrane-bound stimulator of 1,3-beta-glucan synthase from Saprolegnia (1991), Plant Sci., 76, 193-200.
[Kauss 1986] Kauss, H.; Jeblick, W. Influence of free fatty acids, lysophosphatidylcholine, platelet-activating factor, acylcarnitine, and echinocandin B on 1,3-beta-D-glucan synthase and callose synthesis (1986), Plant Physiol., 80, 7-13.
[Fredrikson 1992] Fredrikson, K.; Larsson, C. Activators and inhibitors of the plant plasma membrane 1,3-beta-glucan synthase (1992), Biochem. Soc. Trans., 20, 710-713.
[Beltran 1978] Beltran, J.P.; Carbonell, J. 1,3-beta-Glucan synthase from Citrus phloem (1978), Phytochemistry, 17, 1531-1532.
[Girard 1992] Girard, V.; Bulone, V.; Fevre, M. Separation and partial peptide characterization of beta1-3 glucan synthase from Saprolegnia (1992), Plant Sci., 82, 145-153.
[Kuribayashi 1992] Kuribayashi, I.; Kimura, S.; Morita, T.; Igaue, I. Characterization and Solubilization of ?-Glucan Synthases from Cultured Rice Cells. (1992), Biosci. Biotechnol. Biochem., 56, 388-393.
[Slay 1992] Slay, R.M.; Watada, A.E.; Frost, D.J.; Wasserman, B.P. Characterization of the UDP-glucose: (1,3)-beta-glucan (callose) synthase from plasma membranes of celery: polypeptide profiles and photolabeling patterns of enriched fractions suggest callose synthase complexes from various sources share a common structure (1992), Plant Sci., 86, 125-136.
[Lopez-Romero 1978] Lopez-Romero, E.; Ruiz-Herrera, J. Properties of beta-glucan synthase from Saccharomyces cerevisiae (1978), Antonie van Leeuwenhoek, 44, 329-339.
[Ko 1994] Ko, Y.T.; Frost, D.J.; Ho, C.T.; Ludescher, R.D.; Wasserman, B.P. Inhibition of yeast (1,3)-beta-glucan synthase by phospholipase A2 and its reaction products (1994), Biochim. Biophys. Acta, 1193, 31-40.
[Inoue 1995] Inoue, S.B.; Takewaki, N.; Takasuka, T.; Mio, T.; Adachi, M.; Fujii, Y.; Miyamoto, C.; Arisawa, M.; Furuichi, Y.; Watanabe, T. Characterization and gene cloning of 1,3-beta-D-glucan synthase from Saccharomyces cerevisiae (1995), Eur. J. Biochem., 231, 845-854.
[Abe 2001] Abe, M.; Nishida, I.; Minemura, M.; Qadota, H.; Seyama, Y.; Watanabe, T.; Ohya, Y. Yeast 1,3-beta-glucan synthase activity is inhibited by phytosphingosine localized to the endoplasmic reticulum (2001), J. Biol. Chem., 276, 26923-26930.
[Castelli 2002] Castelli, M.V.; Cortes, J.C.; Escalante, A.M.; Bah, M.; Pereda-Miranda, R.; Ribas, J.C.; Zacchino, S.A. In vitro inhibition of 1,3-beta-glucan synthase by glycolipids from convolvulaceous species (2002), Planta Med., 68, 739-742.
[Him 2001] Him, J.L.K.; Pelosi, L.; Chanzy, H.; Putaux, J.L.; Bulone, V. Biosynthesis of (1->3)-beta-D-glucan (callose) by detergent extracts of a microsomal fraction from Arabidopsis thaliana (2001), Eur. J. Biochem., 268, 4628-4638.
[Verma 2001] Verma, D.P.S.; Hong, Z. Plant callose synthase complexes (2001), Plant Mol. Biol., 47, 693-701.
[Kelly 1996] Kelly, R.; Register, E.; Hsu, M.J.; Kurtz, M.; Nielsen, J. Isolation of a gene involved in 1,3-beta-glucan synthesis in Aspergillus nidulans and purification of the corresponding protein (1996), J. Bacteriol., 178, 4381-4391.
[Beauvais 1993] Beauvais, A.; Drake, R.; Ng, K.; Diaquin, M.; Latge, J.P. Characterization of the 1,3-beta-glucan synthase of Aspergillus fumigatus (1993), J. Gen. Microbiol., 139, 3071-3078.
[Beaulieu 1994] Beaulieu, D.; Tang, J.; Yan, S.B.; Vessels, J.M.; Radding, J.A.; Parr, T.R., Jr. Characterization and cilofungin inhibition of solubilized Aspergillus fumigatus (1,3)-beta-D-glucan synthase (1994), Antimicrob. Agents Chemother., 38, 937-944.
[Wood 1998] Wood, R.L.; Miller, T.K.; Wright, A.; McCarthy, P.; Taft, C.S.; Pomponi, S.; Selitrennikoff, C.P. Characterization and optimization of in vitro assay conditions for (1,3)beta-glucan synthase activity from Aspergillus fumigatus and Candida albicans for enzyme inhibition screening (1998), J. Antibiot., 51, 665-675.
[Frost 1994] Frost, D.J.; Brandt, K.; Capobianco, J.; Goldman, R. Characterization of (1,3)-beta-glucan synthase in Candida albicans: microsomal assay from the yeast or mycelial morphological forms and a permeabilized whole-cell assay (1994), Microbiology, 140, 2239-2246.
[Awald 1994] Awald, P.D.; Frost, D.; Drake, R.R.; Selitrennikoff, C.P. (1,3)beta-Glucan synthase activity of Neurospora crassa: identification of a substrate-binding protein (1994), Biochim. Biophys. Acta, 1201, 312-320.
[Enderlin 1994] Enderlin, C.S.; Selitrennikoff, C.P. Cloning and characterization of a Neurospora crassa gene required for (1,3)beta-glucan synthase activity and cell wall formation (1994), Proc. Natl. Acad. Sci. USA, 91, 9500-9504.
[De Lourdes 1995] De Lourdes, M.; Polizeli, M.L.T.M; Noventa-Jordao, M.A.; da Silva, M.M.; Jorge, J.A.; Terenzi, H.F. (1,3)-beta-D-Glucan synthase activity in mycelial and cell wall less phenotypes of the fz, sg, os-1 ("slime") mutant strain of Neurospora crassa (1995), Exp. Mycol., 19, 35-47.
[McCormack 1997] McCormack, B.A.; Gregory, A.C.; Kerry, M.E.; Smith, C.; Bolwell, G.P. Purification of an elicitor-induced glucan synthase (callose synthase) from suspension cultures of French bean (Phaseolus vulgaris L.): purification and immunolocation of a probable M(r)-65,000 subunit of the enzyme (1997), Planta, 203, 196-203.
[Antelo 1998] Antelo, L.; Cosio, E.G.; Hertkorn, N.; Ebel, J. Partial purification of a GTP-insensitive (1->3)-beta-glucan synthase from Phytophthora sojae (1998), FEBS Lett., 433, 191-195.
[Dhugga 1994] Dhugga, K.S.; Ray, P.M. Purification of 1,3-beta-D-glucan synthase activity from pea tissue. Two polypeptides of 55 kDa and 70 kDa copurify with enzyme activity (1994), Eur. J. Biochem., 220, 943-953.
[Billon-Grand 1997] Billon-Grand, G.; Marais, M.F.; Joseleau, J.P.; Girard, V.; Gay, L.; Fevre, M. A novel 1,3-?-glucan synthase from the oomycete Saprolegnia monoica. (1997), Microbiology, 143, 3175-3183.
[Liu 1999] Liu, J.; Wang, H.; McCollum, D.; Balasubramanian, M.K. Drc1p/Cps1p, a 1,3-beta-glucan synthase subunit, is essential for division septum assembly in Schizosaccharomyces pombe (1999), Genetics, 153, 1193-1203.
[Mulichak 2001] Mulichak, A.M.; Losey, H.C.; Walsh, C.T.; Garavito, R.M. Structure of the UDP-glucosyltransferase GtfB that modifies the heptapeptide aglycone in the biosynthesis of vancomycin group antibiotics (2001), Structure, 9, 547-557.
[Maligie 2005] Maligie, M.A.; Selitrennikoff, C.P. Cryptococcus neoformans resistance to echinocandins: (1,3)beta-glucan synthase activity is sensitive to echinocandins (2005), Antimicrob. Agents Chemother., 49, 2851-2856.
[Schimoler-O'Rourke 2003] Schimoler-O'Rourke, R.; Renault, S.; Mo, W.; Selitrennikoff, C.P. Neurospora crassa FKS protein binds to the (1,3)beta-glucan synthase substrate, UDP-glucose (2003), Curr. Microbiol., 46, 408-412.
[Karnezis 2003] Karnezis, T.; Epa, V.C.; Stone, B.A.; Stanisich, V.A. Topological characterization of an inner membrane (1-->3)-beta-D-glucan (curdlan) synthase from Agrobacterium sp. strain ATCC31749 (2003), Glycobiology, 13, 693-706.
[Fairweather 2004] Fairweather, J.K.; Him, J.L.K.; Heux, L.; Driguez, H.; Bulone, V. Structural characterization by 13C-NMR spectroscopy of products synthesized in vitro by polysaccharide synthases using 13C-enriched glycosyl donors: Application to a UDP-glucose:(1->3)-beta-D-glucan synthase from blackberry (Rubus fruticosus) (2004), Glycobiology, 14, 775-781.
[Cortes 2005] Cortes, J.C.; Carnero, E.; Ishiguro, J.; Sanchez, Y.; Duran, A.; Ribas, J.C. The novel fission yeast (1,3)beta-D-glucan synthase catalytic subunit Bgs4p is essential during both cytokinesis and polarized growth (2005), J. Cell Sci., 118, 157-174.
[Jacobs 2003] Jacobs, A.K.; Lipka, V.; Burton, R.A.; Panstruga, R.; Strizhov, N.; Schulze-Lefert, P.; Fincher, G.B. An Arabidopsis callose synthase, GSL5, is required for wound and papillary callose formation (2003), Plant Cell, 15, 2503-2513.
[Dong 2005] Dong, X.; Hong, Z.; Sivaramakrishnan, M.; Mahfouz, M.; Verma, D.P. Callose synthase (CalS5) is required for exine formation during microgametogenesis and for pollen viability in Arabidopsis (2005), Plant J., 42, 315-328.
[Nishimura 2003] Nishimura, M.T.; Stein, M.; Hou, B.H.; Vogel, J.P.; Edwards, H.; Somerville, S.C. Loss of a callose synthase results in salicylic acid-dependent disease resistance (2003), Science, 301, 969-972.
[Selvakumar 2006] Selvakumar, D.; Miyamoto, M.; Furuichi, Y.; Komiyama, T. Inhibition of fungal beta-1,3-glucan synthase and cell growth by HM-1 killer toxin single-chain anti-idiotypic antibodies (2006), Antimicrob. Agents Chemother., 50, 3090-3097.
[Kondoh 2005] Kondoh, O.; Inagaki, Y.; Fukuda, H.; Mizuguchi, E.; Ohya, Y.; Arisawa, M.; Shimma, N.; Aoki, Y.; Sakaitani, M.; Watanabe, T. Piperazine propanol derivative as a novel antifungal targeting 1,3-beta-D-glucan synthase (2005), Biol. Pharm. Bull., 28, 2138-2141.
[Yamaguchi 2006] Yamaguchi, T.; Hayashi, T.; Nakayama, K.; Koike, S. Expression analysis of genes for callose synthases and Rho-type small GTP-binding proteins that are related to callose synthesis in rice anther (2006), Biosci. Biotechnol. Biochem., 70, 639-645.
[Nishikawa 2005] Nishikawa, S.; Zinkl, G.M.; Swanson, R.J.; Maruyama, D.; Preuss, D. Callose (beta-1,3 glucan) is essential for Arabidopsis pollen wall patterning, but not tube growth (2005), BMC Plant Biol., 5, 22.
[Kellner 2005] Kellner, E.M.; Orsborn, K.I.; Siegel, E.M.; Mandel, M.A.; Orbach, M.J.; Galgiani, J.N. Coccidioides posadasii contains a single 1,3-beta-glucan synthase gene that appears to be essential for growth (2005), Eukaryot. Cell, 4, 111-120.
[Ha 2006] Ha, Y.S.; Covert, S.F.; Momany, M. FsFKS1, the 1,3-beta-glucan synthase from the caspofungin-resistant fungus Fusarium solani (2006), Eukaryot. Cell, 5, 1036-1042.
[Ishihara 2007] Ishihara, S.; Hirata, A.; Nogami, S.; Beauvais, A.; Latge, J.P.; Ohya, Y. Homologous subunits of 1,3-beta-glucan synthase are important for spore wall assembly in Saccharomyces cerevisiae (2007), Eukaryot. Cell, 6, 143-156.
[Enns 2005] Enns, L.C.; Kanaoka, M.M.; Torii, K.U.; Comai, L.; Okada, K.; Cleland, R.E. Two callose synthases, GSL1 and GSL5, play an essential and redundant role in plant and pollen development and in fertility (2005), Plant Mol. Biol., 58, 333-349.
[Voigt 2006] Voigt, C.A.; Schaefer, W.; Salomon, S. A comprehensive view on organ-specific callose synthesis in wheat (Triticum aestivum L.): glucan synthase-like gene expression, callose synthase activity, callose quantification and deposition (2006), Plant Physiol. Biochem., 44, 242-247.
[Huang 2005] Huang, L.S.; Doherty, H.K.; Herskowitz, I. The Smk1p MAP kinase negatively regulates Gsc2p, a 1,3-beta-glucan synthase, during spore wall morphogenesis in Saccharomyces cerevisiae (2005), Proc. Natl. Acad. Sci. USA, 102, 12431-12436.
[Cortes 2007] Cortes, J.C.; Konomi, M.; Martins, I.M.; Munoz, J.; Moreno, M.B.; Osumi, M.; Duran, A.; Ribas, J.C. The (1,3)beta-D-glucan synthase subunit Bgs1p is responsible for the fission yeast primary septum formation (2007), Mol. Microbiol., 65, 201-217.
[de Medina-Redondo 2008] de Medina-Redondo, M.; Arnaiz-Pita, Y.; Fontaine, T.; Del Rey, F.; Latge, J.P.; Vazquez de Aldana, C.R. The beta-1,3-glucanosyltransferase gas4p is essential for ascospore wall maturation and spore viability in Schizosaccharomyces pombe (2008), Mol. Microbiol., 68, 1283-1299.
[Saheed 2009] Saheed, S.A.; Cierlik, I.; Larsson, K.A.; Delp, G.; Bradley, G.; Jonsson, L.M.; Botha, C.E. Stronger induction of callose deposition in barley by Russian wheat aphid than bird cherry-oat aphid is not associated with differences in callose synthase or beta-1,3-glucanase transcript abundance (2009), Physiol. Plant., 135, 150-161.
[Schuette 2009] Schuette, S.; Wood, A.J.; Geisler, M.; Geisler-Lee, J.; Ligrone, R.; Renzaglia, K.S. Novel localization of callose in the spores of Physcomitrella patens and phylogenomics of the callose synthase gene family (2009), Ann. Bot., 103, 749-756.
[Garcia-Effron 2009] Garcia-Effron, G.; Lee, S.; Park, S.; Cleary, J.D.; Perlin, D.S. Effect of Candida glabrata FKS1 and FKS2 mutations on echinocandin sensitivity and kinetics of 1,3-beta-D-glucan synthase: implication for the existing susceptibility breakpoint (2009), Antimicrob. Agents Chemother., 53, 3690-3699.
[Brownfield 2008] Brownfield, L.; Wilson, S.; Newbigin, E.; Bacic, A.; Read, S. Molecular control of the glucan synthase-like protein NaGSL1 and callose synthesis during growth of Nicotiana alata pollen tubes (2008), Biochem. J., 414, 43-52.
[Aidemark 2009] Aidemark, M.; Andersson, C.; Rasmusson, A.; Widell, S. Regulation of callose synthase activity in situ in alamethicin-permeabilized Arabidopsis and tobacco suspension cells (2009), BMC Plant Biol., 9, 27.
[Okada 2010] Okada, H.; Abe, M.; Asakawa-Minemura, M.; Hirata, A.; Qadota, H.; Morishita, K.; Ohnuki, S.; Nogami, S.; Ohya, Y. Multiple functional domains of the yeast 1,3-beta-glucan synthase subunit Fks1p revealed by quantitative phenotypic analysis of temperature-sensitive mutants (2010), Genetics, 184, 1013-1024.
[Schober 2009] Schober, M.S.; Burton, R.A.; Shirley, N.J.; Jacobs, A.K.; Fincher, G.B. Analysis of the (1,3)-beta-D-glucan synthase gene family of barley (2009), Phytochemistry, 70, 713-720.
[Chen 2009] Chen, X.Y.; Liu, L.; Lee, E.; Han, X.; Rim, Y.; Chu, H.; Kim, S.W.; Sack, F.; Kim, J.Y. The Arabidopsis callose synthase gene GSL8 is required for cytokinesis and cell patterning (2009), Plant Physiol., 150, 105-113.
[Dong 2008] Dong, X.; Hong, Z.; Chatterjee, J.; Kim, S.; Verma, D.P. Expression of callose synthase genes and its connection with Npr1 signaling pathway during pathogen infection (2008), Planta, 229, 87-98.
[Heasley 2012] Heasley, B.H.; Pacofsky, G.J.; Mamai, A.; Liu, H.; Nelson, K.; Coti, G.; Peel, M.R.; Balkovec, J.M.; Greenlee, M.L.; Liberator, P.; Meng, D.; Parker, D.L.; Wilkening, R.R.; Apgar, J.M.; Racine, F.; Hsu, M.J.; Giacobbe, R.A.; Kahn, J.N. Synthesis and biological evaluation of antifungal derivatives of enfumafungin as orally bioavailable inhibitors of beta-1,3-glucan synthase (2012), Bioorg. Med. Chem. Lett., 22, 6811-6816.
[Ujita 2011] Ujita, M.; Inoue, R.; Makino, Y.; Katsuno, Y.; Okumura, H. Binding specificity of the recombinant cytoplasmic domain of Cordyceps militaris beta-1,3-glucan synthase catalytic subunit (2011), Biosci. Biotechnol. Biochem., 75, 171-174.
[Yang 2011] Yang, M.; Jin, K.; Xia, Y. MaFKS, a beta-1,3-glucan synthase, is involved in cell wall integrity, hyperosmotic pressure tolerance and conidiation in Metarhizium acridum (2011), Curr. Genet., 57, 253-260.
[Tomazett 2010] Tomazett, P.K.; Felix, C.R.; Lenzi, H.L.; de Paula Faria, F.; de Almeida Soares, C.M.; Pereira, M. 1,3-beta-D-Glucan synthase of Paracoccidioides brasiliensis: recombinant protein, expression and cytolocalization in the yeast and mycelium phases (2010), Fungal Biol., 114, 809-816.
[Hrmova 2010] Hrmova, M.; Stone, B.A.; Fincher, G.B. High-yield production, refolding and a molecular modelling of the catalytic module of (1,3)-beta-D-glucan (curdlan) synthase from Agrobacterium sp (2010), Glycoconj. J., 27, 461-476.
[Martins 2011] Martins, I.M.; Cortes, J.C.; Munoz, J.; Moreno, M.B.; Ramos, M.; Clemente-Ramos, J.A.; Duran, A.; Ribas, J.C. Differential activities of three families of specific beta(1,3)glucan synthase inhibitors in wild-type and resistant strains of fission yeast (2011), J. Biol. Chem., 286, 3484-3496.
[Anjos 2012] Anjos, J.; Fernandes, C.; Silva, B.M.; Quintas, C.; Abrunheiro, A.; Gow, N.A.; Goncalves, T. beta(1,3)-glucan synthase complex from Alternaria infectoria, a rare dematiaceous human pathogen (2012), Med. Mycol., 50, 716-725.
[Sanchez-Leon 2015] Sanchez-Leon, E.; Riquelme, M. Live imaging of beta-1,3-glucan synthase FKS-1 in Neurospora crassa hyphae (2015), Fungal Genet. Biol., 82, 104-107.
[Lee 2015] Lee, H.S.; Kim, Y. Antifungal activity of Salvia miltiorrhiza against Candida albicans is associated with the alteration of membrane permeability and (1,3)-beta-D-glucan synthase activity (2015), J. Microbiol. Biotechnol., 26, 610-617.
[Yang 2014] Yang, Y.H.; Kang, H.W.; Ro, H.S. Cloning and molecular characterization of beta-1,3-glucan synthase from Sparassis crispa (2014), Mycobiology, 42, 167-173.
[Oliveira-Garcia 2013] Oliveira-Garcia, E.; Deising, H.B. Infection structure-specific expression of beta-1,3-glucan synthase is essential for pathogenicity of Colletotrichum graminicola and evasion of beta-glucan-triggered immunity in maize (2013), Plant Cell, 25, 2356-2378.
[Moreno-Velasquez 2017] Moreno-Velasquez, S.D.; Seidel, C.; Juvvadi, P.R.; Steinbach, W.J.; Read, N.D. Caspofungin-mediated growth inhibition and paradoxical growth in Aspergillus fumigatus involve fungicidal hyphal tip lysis coupled with regenerative intrahyphal growth and dynamic changes in beta-1,3-glucan synthase localization (2017), Antimicrob. Agents Chemother., 61, e00710 .
[Loiko 2017] Loiko, V.; Wagener, J. The paradoxical effect of echinocandins in Aspergillus fumigatus relies on recovery of the beta-1,3-glucan synthase Fks1 (2017), Antimicrob. Agents Chemother., 61, e01690 .
[Chhetri 2020] Chhetri, A.; Loksztejn, A.; Nguyen, H.; Pianalto, K.M.; Kim, M.J.; Hong, J.; Alspaugh, J.A.; Yokoyama, K. Length specificity and polymerization mechanism of (1,3)-beta-D-glucan synthase in fungal cell wall biosynthesis (2020), Biochemistry, 59, 682-693 .
[Satish 2019] Satish, S.; Jimenez-Ortigosa, C.; Zhao, Y.; Lee, M.; Dolgov, E.; Krueger, T.; Park, S.; Denning, D.; Kniemeyer, O.; Brakhage, A.; Perlin, D. Stress-induced changes in the lipid microenvironment of beta-(1,3)-D-glucan synthase cause clinically important echinocandin resistance in Aspergillus fumigatus (2019), mBio, 10, e00779 .